Pathway: protoheme biosynthesis
Organism: Staphylococcus epidermidis (strain ATCC 35984 / DSM 28319 / BCRC 17069 / CCUG 31568 / BM 3577 / RP62A)

Class: Porphyrin-containing compound metabolism

Member: Coproheme decarboxylase, gene chdC (SERP0235), UniProt Q5HRF8, EC 1.3.98.5
  Fe-coproporphyrin III + 2 H2O2 + 2 H(+) => heme b + 2 CO2 + 4 H2O [RHEA:56516]
  Fe-coproporphyrin III + H2O2 + H(+) => harderoheme III + CO2 + 2 H2O [RHEA:57940]
  harderoheme III + H2O2 + H(+) => heme b + CO2 + 2 H2O [RHEA:57944]
  Cofactors: Fe-coproporphyrin III
  Function: Involved in coproporphyrin-dependent heme b biosynthesis. Catalyzes the decarboxylation of Fe-coproporphyrin III (coproheme) to heme b (protoheme IX), the last step of the pathway. The reaction occurs in a stepwise manner with a three-propionate intermediate.
  Evidence for the pathway: by sequence model
Member: Coproporphyrin III ferrochelatase, gene cpfC (SERP1367), UniProt Q5HNA5, EC 4.99.1.9
  coproporphyrin III + Fe(2+) => Fe-coproporphyrin III + 2 H(+) [RHEA:49572]
  Location: Cytoplasm
  Evidence for the pathway: by sequence model
